# N-Acetylserotonin
KEGG compound C00978
Also called: N-Acetyl-5-hydroxytryptamine

## Properties
Formula: C12H14N2O2
Exact mass: 218.1055
Mol weight: 218.25

## Reactions
Acetyl-CoA + Serotonin <=> CoA + N-Acetylserotonin (R02911, EC 2.3.1.87)
S-Adenosyl-L-methionine + N-Acetylserotonin <=> S-Adenosyl-L-homocysteine + Melatonin (R03130, EC 2.1.1.4)

## Pathways
Tryptophan metabolism (map00380)
Metabolic pathways (map01100)
Biosynthesis of secondary metabolites (map01110)

## Modules
Melatonin biosynthesis, animals, tryptophan => serotonin => melatonin (M00037)
Melatonin biosynthesis, plants, tryptophan => serotonin => melatonin (M00936)

## Cross-references
CAS: 1210-83-9
PubChem: 4227
ChEBI: 17697
PDB-CCD: ASE[PDBj]
J-GLOBAL: J125.886I
